Possible Homo sapiens genes, matched automatically to the figure's text: CNTRL, COMT, CUL2, LOX, TMPRSS2, ACE, CBS

Caption: (a) Significant interactions identified by AP-MS between SARS-CoV-2 baits (red diamonds) and human prey proteins (orange circles) are shown as in . Chemoinformatic and target analysis identified approved drugs (green), clinical candidates (yellow), and preclinical candidates (purple) with experimental activities against the host proteins and processes, with representative chemicals shown. (b) Inosine Monophosphate Dehydrogenase 2 (IMPDH2) regulates de novo nucleic acid biosynthesis. It is a target for proliferative diseases including cancer and autoimmune disorders, for instance by the approved drug mycophenolic acid, and as a broad spectrum antiviral by Ribavirin. While Ribavirin has activity against SARS in vitro, it has low tolerability, something that might be addressed by the more selective Merimepodib, which is in phase II clinical trials. (c) The mammalian target of Rapamycin (mTOR) pathway is a master regulator of cell proliferation and autophagy, which viruses including Influenza A are known to modulate,. Several proteins that interact with SARS-CoV-2 baits, including components of the Respiratory complex 1 by Nsp7, Nsp12, and Orf9c, the leucine importer B(0)AT2 (SLC6A15), by Nsp6 and LARP1) by N (not shown). In addition to Rapamycin, the mTOR pathway can be indirectly modulated by metformin, a widely prescribed diabetes drug, and by Sapanisertib, a drug in clinical trials for solid tumors.
Paper: A SARS-CoV-2-Human Protein-Protein Interaction Map Reveals Drug Targets and Potential Drug-Repurposing. David E. Gordon, et al. bioRxiv. 2020 Mar 22:2020.03.22.002386. PMC7239059, F5
Pathway figure: SARS-CoV-2-Human Protein-Protein Interaction Map Reveals Drug Targets and Potential Drug-Repurposing
